MNXR129739: glutaryl-CoA dehydrogenase (ETF)

Reaction: hexanoyl-CoA + Electron-transferring flavoprotein = trans-pent-2-enoyl-coa + CO2 + Reduced electron-transferring flavoprotein
Not balanced or not checked.
Compounds:
- hexanoyl-CoA (MNXM1103616; chebi:62620), C27H42N7O17P3S, charge -4, SMILES CCCCCC(=O)SCCNC(=O)CCNC(=O)[C@H](O)C(C)(C)COP(=O)([O-])OP(=O)([O-])OC[C@H]1O[C@@H](N2C=NC3=C2N=CN=C3N)[C@H](O)[C@@H]1OP(=O)([O-])[O-]
- Electron-transferring flavoprotein (MNXM2228; keggC:C04253)
- trans-pent-2-enoyl-coa (MNXM13149; seedM:cpd16640)
- CO2 (MNXM13; chebi:16526), CO2, charge 0, SMILES O=C=O
- Reduced electron-transferring flavoprotein (MNXM162270; keggC:C04570)
EC numbers: 1.3.8.6 (glutaryl-CoA dehydrogenase (ETF))

The same reaction in each source database:
- SABIO-RK 10462: Hexanoyl-CoA + Electron-transferring flavoprotein = CO2 + Reduced electron-transferring flavoprotein + trans-Pent-2-enoyl-CoA
